ZNF594 (zinc finger protein 594)
Signalling relations curated in SPIKE. Organism: Homo sapiens.

Interacts with: GOLGA2 (Y2H) [PMID 16169070, 17145710]